MNXR163927: reaction in the MetaNetX namespace

Reaction: 12-ethyl-71,71-dihydroxy-8-isobutylbacteriochlorophyllide c + 5'-deoxyadenosine + H(+) + L-methionine = S-adenosyl-L-methionine + 12-ethyl-71-hydroxy-8-isobutylbacteriochlorophyllide c + H2O
Mass and charge balanced.

The same reaction in each source database:
- MetaCyc RXN-18416: S-adenosyl-L-methionine + 12-ethyl-71-hydroxy-8-isobutylbacteriochlorophyllide c + H2O => 12-ethyl-71,71-dihydroxy-8-isobutylbacteriochlorophyllide c + 5'-deoxyadenosine + L-methionine + H+
